Caption: Flavonoid biosynthetic pathway. The F3H gene is indicated in bold letters. ANS, FS, and FLS, which belong to 2OG-Fe(II) oxygenase superfamily, are shown in italic. Enzyme names are abbreviated as follows: ANS: anthocyanidin synthase, CHI: chalcone isomerase, CHS: chalcone synthase, DFR: dihydroflavonol 4-reductase, F3H: flavanone 3-hydroxylase, FS: and flavone synthase.
Paper: Differential Expression of Three Flavanone 3-Hydroxylase Genes in Grains and Coleoptiles of Wheat. Eiko Himi, et al. Int J Plant Genomics. 2011;2011:369460. PMC3185259, F1
Pathway figure: Flavonoid biosynthetic pathway
